Reaction: UDP-N-acetyl-D-glucosamine:NAD+ 6-oxidoreductase
KEGG reaction R00421

Equation
UDP-N-acetyl-alpha-D-glucosamine + 2 NAD+ + H2O <=> UDP-N-acetyl-2-amino-2-deoxy-D-glucuronate + 2 NADH + 2 H+

Compounds
* H2O (C00001, H2O)
* NAD+ (C00003, C21H28N7O14P2)
* NADH (C00004, C21H29N7O14P2)
* UDP-N-acetyl-alpha-D-glucosamine (C00043, C17H27N3O17P2)
* H+ (C00080, H)
* UDP-N-acetyl-2-amino-2-deoxy-D-glucuronate (C04573, C17H25N3O18P2)

Substrate-product pairs
* NAD+ / NADH (RC00001)
* UDP-N-acetyl-alpha-D-glucosamine / UDP-N-acetyl-2-amino-2-deoxy-D-glucuronate (RC00291)

Pathways
* Biosynthesis of various nucleotide sugars (map00541)
* Metabolic pathways (map01100)
* Biosynthesis of nucleotide sugars (map01250)

Modules
* UDP-XylNAc biosynthesis, UDP-GlcNAc => UDP-XylNAc (M01005)
* UDP-ManNAc3NAcA biosynthesis, UDP-GlcNAc => UDP-ManNAc3NAcA (M01035)
* UDP-GalNAcA biosynthesis, UDP-GlcNAc => UDP-GalNAcA (M01036)

Enzymes
* UDP-N-acetylglucosamine 6-dehydrogenase (EC 1.1.1.136)

Orthologs
* UDP-N-acetyl-D-glucosamine/UDP-N-acetyl-D-galactosamine dehydrogenase (wbpO, K02474)
* UDP-N-acetyl-D-glucosamine dehydrogenase (wbpA, K13015)
* UDP-N-acetylglucosamine 6-dehydrogenase (tviB, vipA, K22926)

Cross-references
* RHEA: 13328
